Metabolic engineering strategies for the production of aromatic polyketides
Metabolic Engineering and Synthetic Biology Approaches for the Heterologous Production of Aromatic Polyketides. Dongsoo Yang, et al. Int J Mol Sci. 2023 May;24(10). PMC10219323, F2

Metabolic engineering strategies for the production of aromatic polyketides. (A) Metabolic pathways to supply various precursors for aromatic polyketide production. (B) Transcription factor- and enzyme-based biosensors of malonyl-CoA to assist high-throughput screening of polyketide overproducers

Possible Homo sapiens genes, matched automatically to the figure's text: ATP8A2, WDTC1, MCEE, PCCB, FAP, CEL, GLMN
